CBFA2T3-ZNF652
Signalling relations curated in SPIKE. Organism: Homo sapiens.
Involved in transcription repression

Complex with members: CBFA2T3, ZNF652
Downstream: CBFA2T3-ZNF652 inhibits (-) TCF12 by transcription regulation [Kumar 2008, PMID 18456661]